Suppressed anti-inflammatory heat shock response in high-risk COVID-19 patients: lessons from basic research (inclusive bats), light on conceivable therapies
Suppressed anti-inflammatory heat shock response in high-risk COVID-19 patients: lessons from basic research (inclusive bats), light on conceivable therapies. Thiago Gomes Heck, et al. Clin Sci (Lond). 2020 Aug;134(15):1991-2017. PMC7403894, Figure 1

HSR is a biochemical route mainly centered at the heat shock transcription factor-1 (HSF1) that leads to massive production of the 70 kDa family of heat shock proteins (HSP70). HSF1 may be directly activated by PGE2-induced rise in temperature (fever), by heat shock (HS), by estrogen (E2) and by the antiviral cyclopentenone prostaglandins (cyPGs), such as the PGE2-derivative PGA2, whose physiological production is enhanced at late stages of inflammation. At this time during an inflammatory response (approximately 48 h after stimuli), a second-wave cyclo-oxygenase-2 (COX-2) expression takes place and the production of pro-inflammatory PGs is replaced with that of cyPGs. Since various components of the HSR, including HSP70 and HSF1, both directly and indirectly blocks the activation and transcribing activity of NF-κB, which is the master inflammatory nuclear factor, HSR is anti-inflammatory per se. On the other hand, the use of antipyretics/nonsteroidal anti-inflammatory drugs (NSAIDs), while alleviating inflammation-related discomfort, severely blunts the resolution phase of inflammation via HSR. Of note, HSF1 depresses the production of pro-inflammatory cytokines (e.g. IL-6, IL-1β, TNFα) at gene regulatory level (not shown herein). Conformational changes in unfolded proteins can be relied to HSF1 either directly (e.g. following oxidative stress and the formation of reactive oxygen and nitrogen species, ROS/RNS), via alterations in glutathione (GSH)/protein sulphydryl redox status or, finally, after the activation of the unfolded protein response (UPR) protocol that activates HSF1 through sirtuin-1 (SIRT1) route. This branch of the HSR takes place through UPR-mediated activation of HuR (also known as ELAV1), an RNA-binding protein that stabilizes SIRT1 mRNA and, consequently, its expression. SIRT1 downstream signals can also be conveyed to the HSR pathway via metabolic alterations (e.g. ↑NAD+/NADH or ↑AMP/ATP ratios) and the consequent activation of 5′-AMP kinase (AMPK). Glycogen synthase kinase-3β (GSK-3β), which constitutively inhibits HSF1 and the HSR, may be inhibited by AMPK and glutamine (via the hexosamine biochemical pathway, HBP), thus increasing anti-inflammatory HSR under energy-restriction situations, exercise or pharmacologically via the antidiabetic drug metformin. As HSP70 are protein chaperones that impede the formation of protein aggregates, the HSR is critical to avoid chronic activation of NLRP3 inflammasome and, consequently, low-grade chronic inflammatory diseases. Other abbreviations: NF-κB, nuclear factor transcription factors of the kappa light chain enhancer of activated B cells (κB) family; NLRP3 inflammasome, NLR [nucleotide-binding oligomerization domain (NOD)-leucine-rich repeat- and pyrin-domain (LRP) containing protein]-3 inflammasome; NOS, nitric oxide synthase; PGC-1α, peroxisome proliferator-activated receptor-1 alpha subtype; TLR, Toll-like receptors. Green arrows indicate direct stimulatory pathways while red lines indicate inhibition. Thicknesses of lines indicate their relative degree of stimulation/inhibition as compared to the other pathways.

Candidate Homo sapiens genes, from OCR of the figure and alias matching: TLR1, TLR2, TLR6, TLR4, NLRP3, HSF1, SIRT1, GSK3B, HSR
